Pag1, phosphoprotein associated with glycosphingolipid microdomains 1 (Mus musculus)
============================================================

Lipid-related gene in the LIPID MAPS Proteome Database (LMP003575). Gene ID 94212. UniProt Q3U1F9.

Synonyms: Cbp; F730007C19Rik; Pag
Map Location: 3 A1 3
Disruption Phenotype: Mice are viable and do not show any developmental defect up to 20 months of age. They have normal T- cell development and normal T- and B-cell responses. {ECO:0000269 PubMed:16166631}.
Function: Negatively regulates TCR (T-cell antigen receptor)- mediated signaling in T-cells and FCER1 (high affinity immunoglobulin epsilon receptor)-mediated signaling in mast cells. Promotes CSK activation and recruitment to lipid rafts, which results in LCK inhibition. Inhibits immunological synapse formation by preventing dynamic arrangement of lipid raft proteins. May be involved in cell adhesion signaling. {ECO:0000269 PubMed:12218089, ECO:0000269 PubMed:12612075, ECO:0000269 PubMed:14645715, ECO:0000269 PubMed:16166631}.
Ptm: Palmitoylated. {ECO:0000269 PubMed:12626544}.
Ptm: Phosphorylated by FYN on Tyr-314 in resting T-cells; which promotes interaction with CSK. Dephosphorylated by PTPRC/CD45 upon TCR activation; which leads to CSK dissociation. May also be dephosphorylated by PTPN11. Hyperphosphorylated in mast cells upon FCER1 activation. {ECO:0000269 PubMed:11777944, ECO:0000269 PubMed:12218089, ECO:0000269 PubMed:12612075, ECO:0000269 PubMed:14645715, ECO:0000269 PubMed:14967142, ECO:0000269 PubMed:17947660, ECO:0000269 PubMed:19144319}.
Subcellular Location: Cell membrane {ECO:0000269 PubMed:11777944, ECO:0000269 PubMed:12612075, ECO:0000269 PubMed:14645715, ECO:0000269 PubMed:16166631}; Single-pass type III membrane protein {ECO:0000269 PubMed:11777944, ECO:0000269 PubMed:12612075, ECO:0000269 PubMed:14645715, ECO:0000269 PubMed:16166631}. Note=Present in lipid rafts.
Subunit: When phosphorylated, interacts with CSK. Interacts with SLC9A3R1/EBP50. In resting T-cells, part of a PAG1-SLC9A3R1-MSN complex which is disrupted upon TCR activation. {ECO:0000269 PubMed:11777944, ECO:0000269 PubMed:12218089, ECO:0000269 PubMed:12612075, ECO:0000269 PubMed:14967142}.
Tissue Specificity: Present in T-cells (at protein level). {ECO:0000269 PubMed:16166631}.
Reactome pathways: Adaptive Immune System; Disease; GAB1 signalosome; Immune System; Phosphorylation of CD3 and TCR zeta chains; Signal Transduction; Signaling by EGFR; Signaling by EGFR in Cancer; TCR signaling
GO process: immune system process (IEA); intracellular signal transduction (TAS); negative regulation of T cell activation (IDA); regulation of T cell activation (TAS)
GO component: integral component of membrane (IEA); membrane raft (TAS); plasma membrane (TAS)